Reaction: NADPH + O2 + Valencene <-> H+ + H2O + NADP+ + beta-Nootkatol (SABIO-RK)

Hyoscyamus muticus: premnaspirodiene oxygenase (EC 1.14.14.151), CYP71D55 (A6YIH8). Source: Functional characterization of premnaspirodiene oxygenase, a cytochrome P450 catalyzing regio- and stereo-specific hydroxylations of diverse sesquiterpene substrates (PMID 17715131).
  - Valencene + NADPH + O2 => H+ + H2O + beta-Nootkatol + NADP+; rate law Michaelis-Menten; recombinant; 30 °C; concentration(NADPH) 0.0024 M, concentration(Valencene) 6e-06 to 0.0001 M, kcat/Km(Valencene) 2.6e+05 M^-1 s^-1, kcat 1.9 ± 0.07 s^-1, concentration(unknown compound) 9e-08 M, Km(Valencene) 7.4e-06 ± 1.2e-06 M
  - NADPH + Valencene + O2 => H2O + H+ + beta-Nootkatol + NADP+
  - NADPH + O2 + Valencene => NADP+ + H+ + H2O + beta-Nootkatol
  - Valencene + NADPH + O2 => H+ + NADP+ + beta-Nootkatol + H2O